Excessive reactive oxygen species production leading to mortality (3)
Adverse outcome pathway 329, AOP-Wiki. Short name: Excessive ROS leading to mortality (3)

Events in order:
1. Molecular initiating event: Increase, Reactive oxygen species [cellular level]
2. Key event: Increase, Lipid peroxidation [molecular level]
3. Key event: Decrease, Triglyceride [cellular level]
4. Key event: Decrease, Adenosine triphosphate pool [cellular level]
5. Adverse outcome: Increase, Mortality [individual level]

Causal links:
- Increase, Reactive oxygen species -> Increase, Lipid peroxidation (adjacent)
- Increase, Lipid peroxidation -> Decrease, Triglyceride (adjacent)
- Decrease, Triglyceride -> Decrease, Adenosine triphosphate pool (adjacent)
- Decrease, Adenosine triphosphate pool -> Increase, Mortality (adjacent)

Prototypical stressors: Ultraviolet B radiation

Taxa (evidence): Daphnia magna, Paracyclopina nana
Life stages: All life stages
Sex: Unspecific

Regulatory relevance (Increase, Mortality):
The Adverse Outcome is highly significant from a regulatory point of view. It is employed as regulatory endpoint in most studies assessing the toxicity of stressors.